Relations of Homo sapiens 1,2-diacyl-sn-glycero-3-phosphocholine(1+) in Comparative Toxicogenomics Database, through Pathway Commons

1,2-diacyl-sn-glycero-3-phosphocholine(1+) is used to produce cholesteryl ester [PMID 11435418, 11966470].